perfluoro-2-methoxyacetic acid
Homo sapiens, Comparative Toxicogenomics Database, MeSH C000720250

Perfluoro-2-methoxyacetic acid binds to protein:
- PPARA (PMID 35752307)
